SNAP47 (Homo sapiens): relations recorded in Comparative Toxicogenomics Database
Gene-to-gene relations here were derived automatically, often by joining two papers through a shared chemical. They need not mean that one gene acts on the other.

SNAP47 controls expression of MIR625.
SNAP47 has its expression controlled by PPARA [PMID 19710929].
SNAP47 is affected by Aflatoxin B2 alpha [PMID 30157460]; Arsenic Trioxide [PMID 20458559]; acrolein [PMID 32699268]; aflatoxin B1 [PMID 30157460]; alpha-pinene [PMID 32699268]; benzo[a]pyrene [PMID 27901495, 30157460]; cisplatin [PMID 27392435]; copper(II) sulfate [PMID 19549813]; leflunomide [PMID 28988120]; ozone [PMID 32699268]; pirinixic acid [PMID 19710929]; volatile organic compound [PMID 32699268].